Reaction: NAD+ + Indole-3-ethanol <-> NADH + H+ + Indole-3-acetaldehyde (SABIO-RK)
Pathways: Tryptophan metabolism
KEGG Reaction: R02679
MetaNetX Reaction: MNXR95724
Rhea Reaction: 14875
MetaCyc Reaction: 1.1.1.190-RXN

Homo sapiens: alcohol dehydrogenase (EC 1.1.1.1), ADH4 (P08319). Source: Physical and enzymatic properties of a class II alcohol dehydrogenase isozyme of human liver: pi-ADH (PMID 6397223).
  NAD+ + Indole-3-ethanol => Indole-3-acetaldehyde + NADH; tissue liver; pH 10, 25 °C; concentration(NAD+) 0.0024 M, kcat/Km(Indole-3-ethanol) 9167 M^-1 s^-1, Km(Indole-3-ethanol) 0.0002 M, kcat 1.833 s^-1